MNXR201169: reaction in the MetaNetX namespace

Reaction: (1S,6S,7R)-sesquipiperitol + diphosphate = (2E,6E)-farnesyl diphosphate + H2O
Mass and charge balanced.
Compounds:
- (1S,6S,7R)-sesquipiperitol (MNXM1129354; chebi:173121), C15H26O, charge 0, SMILES CC(C)=CCC[C@@H](C)[C@@H]1CCC(C)=C[C@H]1O
- diphosphate (MNXM11; chebi:33019), HO7P2, charge -3, SMILES [H]OP(=O)([O-])OP(=O)([O-])[O-]
- (2E,6E)-farnesyl diphosphate (MNXM1363833; chebi:175763), C15H25O7P2, charge -3, SMILES CC(C)=CCC/C(C)=C/CC/C(C)=C/COP(=O)([O-])OP(=O)([O-])[O-]
- H2O (WATER; mnx:WATER), H2O, charge 0, SMILES [H]O[H]

The same reaction in each source database:
- Rhea 68852: (2E,6E)-farnesyl diphosphate + H2O = (1S,6S,7R)-sesquipiperitol + diphosphate
